Tbc1d24 (MGI:MGI:2443456)
Organism: Mus musculus
Type: Gene Ontology causal activity model

Annotated activities:
- Tbc1d24 acts causally upstream of or within negative regulation of peptidyl-cysteine S-nitrosylation [direct assay: PMID 26668325]
- Tbc1d24 acts causally upstream of or within cellular response to oxidative stress (occurs in cerebral cortex neuron) [mutant phenotype: PMID 30335140]
- Tbc1d24 acts causally upstream of or within neuron projection development [mutant phenotype: PMID 30335140]
- Tbc1d24 acts causally upstream of or within cellular response to oxidative stress (occurs in hippocampal neuron) [mutant phenotype: PMID 30335140]
- Tbc1d24 acts causally upstream of or within cellular response to oxidative stress (occurs in neuron) [mutant phenotype, sequence orthology: PMID 30335140]
- Tbc1d24 acts causally upstream of or within axon development (occurs in cerebral cortex neuron) [mutant phenotype: PMID 30335140]
- Tbc1d24 acts causally upstream of or within negative regulation of cellular response to oxidative stress [direct assay: PMID 26668325]
- Tbc1d24 acts causally upstream of or within synaptic vesicle endocytosis [mutant phenotype: PMID 30335140]
- Tbc1d24 acts causally upstream of or within dendrite development (occurs in cerebral cortex neuron) [mutant phenotype: PMID 30335140]
- Tbc1d24 acts causally upstream of or within axon development (occurs in hippocampal neuron) [mutant phenotype: PMID 30335140]
- Tbc1d24 acts causally upstream of or within dendrite development (occurs in hippocampal neuron) [mutant phenotype: PMID 30335140]